glutamyl-tRNA reductase
EC 1.2.1.70
Class: Oxidoreductases > Acting on the aldehyde or oxo group of donors > With NAD+ or NADP+ as acceptor
Systematic name: L-glutamate-semialdehyde:NADP+ oxidoreductase (L-glutamyl-tRNAGlu-forming)

## Reaction
* L-glutamate 1-semialdehyde + NADP+ + tRNAGlu = L-glutamyl-tRNAGlu + NADPH + H+

## Reactions in KEGG
* L-Glutamyl-tRNA(Glu) + NADPH + H+ <=> (S)-4-Amino-5-oxopentanoate + tRNA(Glu) + NADP+ (R04109)

## Substrates
* L-glutamate 1-semialdehyde; NADP+; tRNA(Glu)

## Products
* L-glutamyl-tRNA(Glu); NADPH; H+

## Pathways
* Porphyrin metabolism (map00860)
* Metabolic pathways (map01100)
* Biosynthesis of secondary metabolites (map01110)
* Microbial metabolism in diverse environments (map01120)

## Comment
* This enzyme forms part of the pathway for the biosynthesis of 5-aminolevulinate from glutamate, known as the C5 pathway. The route shown in the diagram is used in most eubacteria, and in all archaebacteria, algae and plants. However, in the alpha-proteobacteria, EC 2.3.1.37, 5-aminolevulinate synthase, is used in an alternative route to produce the product 5-aminolevulinate from succinyl-CoA and glycine. This route is found in the mitochondria of fungi and animals, organelles that are considered to be derived from an endosymbiotic alpha-proteobacterium. Although higher plants do not possess EC 2.3.1.37, the protistan Euglena gracilis possesses both the C5 pathway and EC 2.3.1.37.

## Orthologs
* glutamyl-tRNA reductase (hemA, K02492): Arabidopsis HEMA2, HEMA1, HEMA3; E. coli hemA

## History
* EC 1.2.1.70 created 2004

## References
* Von Wettstein D et al. Chlorophyll Biosynthesis. Plant Cell 7:1039-1057 (1995) PMID:12242396
* Pontoppidan B and Kannangara CG. Purification and partial characterisation of barley glutamyl-tRNA(Glu) reductase, the enzyme that directs glutamate to chlorophyll biosynthesis. Eur J Biochem 225:529-37 (1994) PMID:7957167
* Schauer S et al. Escherichia coli glutamyl-tRNA reductase. Trapping the thioester intermediate. J Biol Chem 277:48657-63 (2002) PMID:12370189
